Hydrolysis of LPE

Organism: Homo sapiens
Source: Reactome R-HSA-1483152; GO: phospholipid metabolic process (GO:0006644)

Lysophosphatidylethanolamine (LPE) is hydrolyzed by phospholipases to produce glycerophosphoethanolamine (GPETA) which is in turn hydrolyzed by glycerophosphocholine phosphodiesterase to produce ethanolamine (ETA) and glycerol-3-phosphate (G3P) (Yamashita et al. 2009, Yamashita et al. 2005).
Evidence (PubMed): 15944408, 19501189

Part of: Glycerophospholipid biosynthesis

Steps in order:

Step 1: 1-acyl LPE is hydrolyzed to GPETA by PLA2G4C
Equation: 1-acyl LPE [endoplasmic reticulum membrane] + H2O [cytosol] -> GPETA [cytosol] + LCFA(-) [endoplasmic reticulum membrane]
Catalyst: PLA2G4C [endoplasmic reticulum membrane], phosphatidylcholine lysophospholipase A1 activity (EC 3.1.1.5)
At the endoplasmic reticulum (ER) membrane, membrane-bound cytosolic phospholipase A2 gamma (PLA2G4C) hydrolyzes 1-acyl lysophosphatidylethanolamine (LPE) to produce glycerophosphoethanolamine (GPETA) (Yamashita et al. 2005, Yamashita et al. 2009).
Where:
  1-acyl LPE = 1-acyl-sn-glycero-3-phosphoethanolamine
  GPETA = sn-glycero-3-phosphoethanolamine
  LCFA(-) = long-chain fatty acid anion
Evidence (PubMed): 15944408, 19501189
Follows, from another pathway: PE is hydrolyzed to 1-acyl LPE by PLA2[2] (in Acyl chain remodelling of PE); PE is hydrolyzed to 1-acyl LPE by PLA2[3] (in Acyl chain remodelling of PE)
Followed by: step 3

Step 2: 2-acyl LPE is hydrolyzed to GPETA by PLA2G4C
Equation: 2-acyl LPE [endoplasmic reticulum membrane] + H2O [cytosol] -> GPETA [cytosol] + LCFA(-) [endoplasmic reticulum membrane]
Catalyst: PLA2G4C [endoplasmic reticulum membrane], phosphatidylcholine lysophospholipase A1 activity (EC 3.1.1.5)
At the endoplasmic reticulum (ER) membrane, membrane-bound cytosolic phospholipase A2 gamma (PLA2G4C) hydrolyzes 2-acyl lysophosphatidylethanolamine (LPE) to produce glycerophosphoethanolamine (GPETA) (Yamashita et al. 2005, Yamashita et al. 2009).
Where:
  2-acyl LPE = 2-acyl-sn-glycero-3-phosphoethanolamine
Evidence (PubMed): 15944408, 19501189
Follows, from another pathway: PE is hydrolyzed to 2-acyl LPE by PLA2[4] (in Acyl chain remodelling of PE); PE is hydrolyzed to 2-acyl LPE by PLA2G4C (in Acyl chain remodelling of PE)
Followed by: step 3

Step 3: GPETA is hydrolyzed to ETA and G3P by GPCPD1
Equation: GPETA + H2O -> G3P + ETA
Location: cytosol
Catalyst: GPCPD1, glycerophosphodiester phosphodiesterase activity (EC 3.1.4.46)
In the cytosol, glycerophosphocholine phosphodiesterase (GPCPD1, also known as GDE5) hydrolyzes glycerophosphoethanolamine (GPETA) to produce ethanolamine (ETA) and glycerol-3-phosphate (G3P). This event has been inferred from mice. GPCPD1 has also been characterized in humans (Ota et al. 2004).
Where:
  G3P = sn-glycerol 3-phosphate(2-)
  ETA = ethanolaminium(1+)
Evidence (PubMed): 14702039
Leads on, in another pathway, to: G3P is acylated to 1-acyl LPA by GPAM/GPAT2 (OM) (in Synthesis of PA); ETA is phosphorylated to PETA by CHK/ETNK (in Synthesis of PE); G3P is acylated to 1-acyl LPA by AGPAT6 (in Synthesis of PA)

Genes (2): GPCPD1, PLA2G4C